# Imidazole glycerol phosphate synthase subunit hisF (hisF, b2025, UniProt P60664); also called IGP synthase cyclase subunit, IGP synthase subunit hisF, ImGP synthase subunit hisF, IGPS subunit hisF

Organism: Escherichia coli K-12 MG1655
EC: 4.3.2.10
Location: Cytoplasm
General function: Involved in catalytic activity
Specific function: IGPS catalyzes the conversion of PRFAR and glutamine to IGP, AICAR and glutamate. The hisF subunit catalyzes the cyclization activity that produces IGP and AICAR from PRFAR using the ammonia provided by the hisH subunit

## Metabolites
5-Amino-4-imidazolecarboxyamide; AICAR; D-Erythro-imidazole-glycerol-phosphate; Hydrogen ion; L-Glutamate; L-Glutamine; N5-Carboxyaminoimidazole ribonucleotide; Phosphoribosyl formamidocarboxamide; Phosphoribulosylformimino-AICAR-P; Water

## Gene Ontology
Component: cell part; cytoplasm; intracellular part
Function: catalytic activity; imidazoleglycerol-phosphate synthase activity; transferase activity; transferase activity, transferring glycosyl groups; transferase activity, transferring pentosyl groups
Process: cellular amino acid and derivative metabolic process; cellular amino acid metabolic process; cellular metabolic process; histidine biosynthetic process; histidine family amino acid metabolic process; histidine metabolic process; metabolic process

## References
PMID 9278503, PMID 3062174, PMID 16738553, PMID 9097040, PMID 7536735, PMID 11208798, PMID 8494895